A KEGG ortholog group

Reactions catalysed
- N1-[(S)-3-amino-3-carboxypropyl]agmatine + NADP+ + H2O <=> Agmatine + L-Aspartate 4-semialdehyde + NADPH + H+ (R13291)

Pathways
- Arginine and proline metabolism (map00330)
- Metabolic pathways (map01100)
- Biosynthesis of secondary metabolites (map01110)

Functional classification
- Enzymes > 1. Oxidoreductases > 1.5  Acting on the CH-NH group of donors > 1.5.1  With NAD+ or NADP+ as acceptor > 1.5.1.55  this ortholog

Name of this ortholog: carboxyaminopropylagmatine dehydrogenase
KEGG ortholog K27502
Symbol: capadh
EC: 1.5.1.55

Genes in model organisms
- Synechocystis sp. PCC 6803: slr0049

Cross-references
- COG: COG1748

References
- Xi H et al. A bacterial spermidine biosynthetic pathway via carboxyaminopropylagmatine. Sci Adv 9:eadj9075 (2023) PMID:37878710
